Organism: Bacillus subtilis 168
Source: SubtiWiki

Genes in order:
1. pucF (BSU_32530): allantoate amidohydrolase
2. pucG (BSU_32520): (S)-ureidoglycine-glyoxylate aminotransferase

Activated by: pucR
Sigma factor: sigA

Operon: pucF to pucG operon
